Ortholog: trans-feruloyl-CoA synthase
KEGG ortholog K12508
Symbol: fcs
EC: 6.2.1.34

Reactions catalysed:
  Ferulate + CoA + ATP <=> Feruloyl-CoA + Products of ATP breakdown (R05744)

Pathways:
  Aminobenzoate degradation (map00627)
  Metabolic pathways (map01100)
  Microbial metabolism in diverse environments (map01120)

Functional classification:
  KEGG Orthology (KO) > Not Included in Pathway or Brite > Unclassified: metabolism > Enzymes with EC numbers
  Enzymes > 6. Ligases > 6.2  Forming carbon-sulfur bonds > 6.2.1  Acid-thiol ligases > 6.2.1.34  trans-feruloyl-CoA synthase

Cross-references:
  GO: 0050563

References:
  Narbad A and Gasson MJ. Metabolism of ferulic acid via vanillin using a novel CoA-dependent pathway in a newly-isolated strain of Pseudomonas fluorescens. Microbiology 144 ( Pt 5):1397-405 (1998) PMID:9611814
